# Flumethiazide (INN)
KEGG drug D02453
Also called: Ademol (TN)

## Properties
Formula: C8H6F3N3O4S2
Exact mass: 328.9752
Mol weight: 329.28

## Efficacy
Antihypertensive, Na+-Cl- symport inhibitor

## Targets
SLC12A3 (TSC)
SLC12A1 (NKCC2)

## Class
Cardiovascular agent
DG03231  Antihypertensive
DG01749  Thiazide diuretic
DG01690  Sulfonamide diuretic
DG01749  Thiazide diuretic

## Classification
Drug groups > Cardiovascular agent > DG03231  Antihypertensive > DG01749  Thiazide diuretic
Drug groups > Cardiovascular agent > DG01690  Sulfonamide diuretic > DG01749  Thiazide diuretic
Target-based classification of drugs > Transporters > Solute carrier family > SLC12 > SLC12A1 (NKCC2)
Target-based classification of drugs > Transporters > Solute carrier family > SLC12 > SLC12A3 (TSC)

## Comment
Thiazides

## Cross-references
CAS: 148-56-1
PubChem: 7849510
LigandBox: D02453
J-GLOBAL: J5.846G
